AMP biosynthesis via salvage pathway in Rhodospirillum rubrum (strain ATCC 11170 / ATH 1.1.1 / DSM 467 / LMG 4362 / NCIMB 8255 / S1)

Class: Purine metabolism

Sub-pathway: AMP from adenine
Step 1 of 1: Adenine phosphoribosyltransferase, gene apt (Rru_A0607), UniProt Q2RWT4, EC 2.4.2.7
  AMP + diphosphate = 5-phospho-alpha-D-ribose 1-diphosphate + adenine [RHEA:16609]
  Location: Cytoplasm
  Evidence for the pathway: by sequence model
